Targeting cancer kinases with inhibitors in dementias
Targeting dementias through cancer kinases inhibition. Francesca Fagiani, et al. Alzheimers Dement (N Y). 2020;6(1):e12044. PMC7341824, FIGURE 1

Targeting cancer kinases with inhibitors in dementias. (1) The intracellular pathway involving Fyn kinase has been demonstrated to be altered in Alzheimer's disease (AD), in which Fyn modulates both amyloid beta (Aβ)‐driven synaptic dysfunction and neurotoxicity. At postsynaptic terminal, the extracellular soluble Aβ oligomers bind with nanomolar affinity to cellular prion protein (PrPC) on neuronal cell surface, thus triggering the activation of the downstream intracellular signaling pathway involving Fyn kinase. This activation of Fyn kinase by oligomeric Aβ‐PrPC, which requires the participation of mGluR5, leads to the activation of N‐methyl‐D‐aspartate receptors (NMDA‐Rs) by phosphorylating their intracellular segment NR2B subunit, inducing dendritic spine loss. In addition, Fyn triggers the downstream phosphorylation of tau, by possibly contributing to neurofibrillary tangles formation. Saracatinib, a Fyn inhibitor, has been repurposed as disease‐modifying therapy in AD. (2) At neuronal cell surface, Aβ fibrils increase c‐Abl kinase activity, thus stimulating the nuclear translocation of c‐Abl and inducing apoptosis and neuronal loss through c‐Abl‐mediated p73 phosphorylation. Furthermore, the activation of c‐Abl kinase by Aβ fibrils promotes tau phosphorylation, both directly and indirectly, by activating the tau kinase Cdk5. c‐Abl has been found to be hyperactivated in human AD and PD brains, as well as in Lewy body dementia (LBD), and its inhibitor nilotinib has been repurposed for PD, LBD, and AD. Moreover, in neurons, the overactivation of GSK‐3β and p38α contributes to tau phosphorylation. Tideglusib, a GSK‐3 inhibitor, and neflamapimod, a p38α inhibitor, have been repurposed in AD as potential disease‐modifying therapies. Moreover, the U.S. Food and Drug Administration recently granted fast‐track designation to neflamapimod for the treatment of LBD. (3) In microglia, several extracellular and intracellular signals trigger the consequential activation of MAPK3, MAPK2, and p38α, stimulating the synthesis and release of pro‐inflammatory cytokines, thus promoting neuroinflammatory processes. Neflamapimod has been investigated as therapeutic approach to counteract neuroinflammation in AD. Finally, the activation of the stem cell factor (SCF)/c‐kit pathway mediates neuroinflammatory responses and the c‐kit inhibitor, masitinib, has been tested in clinical trials for the treatment of rheumatoid arthritis, asthma, and as add‐on therapy to riluzole in amyotrophic lateral sclerosis
